Organism: Homo sapiens
Source: CollecTRI
Content: signed transcription factor to target gene interactions collected from curated and text-mined resources

Activated targets (2):
- NANOG (Nanog homeobox): SIGNOR; PMID 24550733
- POU5F1 (POU class 5 homeobox 1): SIGNOR; PMID 24550733

Transcription factor: ZNF322 (zinc finger protein 322)
